Organism: Salmonella heidelberg (strain SL476)

Member: Phosphoglycerol transferase I, gene mdoB (SeHA_C4949), UniProt B4TGX6, EC 2.7.8.20
  a phosphatidylglycerol + a membrane-derived-oligosaccharide D-glucose = a 1,2-diacyl-sn-glycerol + a membrane-derived-oligosaccharide 6-(glycerophospho)-D-glucose.
  Location: Cell inner membrane; Multi-pass membrane protein
  Evidence for the pathway: by sequence model
Member: Glucans biosynthesis protein C, gene mdoC (SeHA_C1260), UniProt B4TES0, EC 2.1.-.-
  Location: Cell membrane; Multi-pass membrane protein
  Function: Necessary for the succinyl substitution of periplasmic glucans. Could catalyze the transfer of succinyl residues from the cytoplasmic side of the membrane to the nascent glucan backbones on the periplasmic side of the membrane.
  Evidence for the pathway: by sequence model

Pathway: osmoregulated periplasmic glucan (OPG) biosynthesis (glycan metabolism) in Salmonella heidelberg (strain SL476).
